A biosynthetic gene cluster
Organism: Lyngbya majuscula (NCBI taxon 158786)
Biosynthetic class: NRPS, Type I (release by reductive release)
Locus: AY588942.1, positions 2740-13999. Evidence linking the locus to the compound: Enzymatic assays; Heterologous expression
Annotation: completeness complete, quality questionable.

Only one condensation domain is present within AAT12283

Genes, in cluster order
- AAT12283.1 (2480 aa, + strand): LtxA. predicted role: biosynthetic; domain order AMP-binding - nMT - PCP - Condensation_LCL - AMP-binding - PCP - TD
- AAT12284.1 (460 aa, + strand): LtxB. predicted role: biosynthetic, additional; domains p450
- AAT12285.1 (390 aa, + strand): LtxC. predicted role: biosynthetic; domains indole_PTase
- AAT12286.1 (246 aa, + strand): LtxD. predicted role: biosynthetic, additional; domain order PKS_KR

Assembly line
Module 1 on AAT12283.1 (NRPS type1): condensation - adenylation selecting valine [Structure-based inference] - methyltransferase
Module 2 on AAT12283.1 (NRPS type1): condensation (LCL) - adenylation selecting tryptophan [Structure-based inference; Homology]

References: PMID 107586, PMID 15366877, PMID 20000453, PMID 22314229, PMID 24839542, PMID 23751865

This cluster makes lyngbyatoxin (MIBiG BGC0000384).

Compounds
- lyngbyatoxin: C27H39N3O2, 437.3042 Da; SMILES CC(C)[C@H]1C(=O)N[C@@H](CC2=CNC3=C(C=CC(=C23)N1C)[C@](C)(CCC=C(C)C)C=C)CO; bioactivity: cytotoxic, irritant, tumor promoter, vesicant; database ids pubchem:91706, chebi:80050, chemspider:10472344